A KEGG organism pathway
Organism: Homo sapiens (human) (Eukaryotes > Animals > Mammals > Primates)

Interactions and regulation:
- Key: -> activation, -| inhibition, => induced expression, =| repressed expression, --- binding, -+- dissociation, ..> indirect effect, -/- lost interaction, ... state change.
- Retinoate/9-cis-Retinoic acid -/- the complex of RARB + RXRA/RXRB/RXRG
- the complex of RASSF1 + RASSF5 -/- STK4
- CDKN2A -/- the complex of CDK4/CDK6 + CCND1
- the complex of CDK4/CDK6 + CCND1 phosphorylates RB1
- KRAS -> RASSF1; PIK3CA group (PIK3CA, PIK3CB, PIK3CD, PIK3R1, PIK3R2, PIK3R3); ARAF/RAF1/BRAF
- RASSF1 --- RASSF5
- RASSF1 -/- CCND1
- PIK3CA group -> Phosphatidylinositol-3,4,5-trisphosphate
- Phosphatidylinositol-3,4,5-trisphosphate -> AKT3/AKT1/AKT2; PDPK1
- PDPK1 -> AKT3/AKT1/AKT2 (phosphorylation)
- AKT3/AKT1/AKT2 -| BAD; CASP9; FOXO3 (phosphorylation)
- ARAF/RAF1/BRAF -> MAP2K1/MAP2K2 (phosphorylation)
- MAP2K1/MAP2K2 -> MAPK1/MAPK3 (phosphorylation)
- MAPK1/MAPK3 => CCND1
- E2F1/E2F2/E2F3 -+- RB1
- EGF -> EGFR; ERBB2
- ERBB2 -> GRB2; PIK3CA/PIK3CB/PIK3CD
- ERBB2 -> PLCG1/PLCG2 (phosphorylation)
- GRB2 -> SOS1/SOS2
- SOS1/SOS2 -> HRAS/KRAS/NRAS
- HRAS/KRAS/NRAS -> ARAF/RAF1/BRAF
- PLCG1/PLCG2 -> Calcium cation; Diacylglycerol
- Diacylglycerol -> PRKCA/PRKCB/PRKCG
- PRKCA/PRKCB/PRKCG -> ARAF/RAF1/BRAF
- Calcium cation -> PRKCA/PRKCB/PRKCG
- PIK3CA/PIK3CB/PIK3CD -> Phosphatidylinositol-3,4,5-trisphosphate
- EGFR -> GRB2; PIK3CA/PIK3CB/PIK3CD
- EGFR -> PLCG1/PLCG2 (phosphorylation)
- TGFA -> EGFR; ERBB2
- HGF -> MET
- MET -> GRB2; PIK3CA/PIK3CB/PIK3CD
- TP53 -/- CDKN1A; GADD45G/GADD45A/GADD45B; BAX; BAK1; DDB2; POLK
- ALK/EML4 -> PIK3CA/PIK3CB/PIK3CD; JAK3
- ALK/EML4 -> HRAS/KRAS/NRAS (indirect effect)
- JAK3 -> STAT3/STAT5A/STAT5B (phosphorylation)
- KIF5A group (KIF5A, KIF5B, KIF5C, RET) is linked to HRAS/KRAS/NRAS (relation type not given)

Genes:
- AKT3 (10000): AKT serine/threonine kinase 3 [K04456; EC 2.7.11.1]
- CDK4 (1019): cyclin dependent kinase 4 [K02089; EC 2.7.11.22]
- CDK6 (1021): cyclin dependent kinase 6 [K02091; EC 2.7.11.22]
- CDKN1A (1026): cyclin dependent kinase inhibitor 1A [K06625]
- CDKN2A (1029): cyclin dependent kinase inhibitor 2A [K06621]
- GADD45G (10912): growth arrest and DNA damage inducible gamma [K04402]
- P3R3URF-PIK3R3 (110117499): P3R3URF-PIK3R3 readthrough [K02649]
- RASSF1 (11186): Ras association domain family member 1 [K09850]
- DDB2 (1643): damage specific DNA binding protein 2 [K10140]
- GADD45A (1647): growth arrest and DNA damage inducible alpha [K04402]
- E2F1 (1869): E2F transcription factor 1 [K06620, K17454]
- E2F2 (1870): E2F transcription factor 2 [K09389]
- E2F3 (1871): E2F transcription factor 3 [K06620]
- EGF (1950): epidermal growth factor [K04357]
- EGFR (1956): epidermal growth factor receptor [K04361; EC 2.7.10.1]
- ERBB2 (2064): erb-b2 receptor tyrosine kinase 2 [K05083; EC 2.7.10.1]
- AKT1 (207): AKT serine/threonine kinase 1 [K04456; EC 2.7.11.1]
- AKT2 (208): AKT serine/threonine kinase 2 [K04456; EC 2.7.11.1]
- FHIT (2272): fragile histidine triad diadenosine triphosphatase [K01522; EC 3.6.1.29]
- FOXO3 (2309): forkhead box O3 [K09408]
- ALK (238): ALK receptor tyrosine kinase [K05119; EC 2.7.10.1]
- EML4 (27436): EMAP like 4 [K15420]
- GRB2 (2885): growth factor receptor bound protein 2 [K04364]
- HGF (3082): hepatocyte growth factor [K05460]
- HRAS (3265): HRas proto-oncogene, GTPase [K02833]
- ARAF (369): A-Raf proto-oncogene, serine/threonine kinase [K08845; EC 2.7.11.1]
- JAK3 (3718): Janus kinase 3 [K11218; EC 2.7.10.2]
- KIF5A (3798): kinesin family member 5A [K10396; EC 5.6.1.3]
- KIF5B (3799): kinesin family member 5B [K10396; EC 5.6.1.3]
- KIF5C (3800): kinesin family member 5C [K10396; EC 5.6.1.3]
- KRAS (3845): KRAS proto-oncogene, GTPase [K07827]
- MET (4233): MET proto-oncogene, receptor tyrosine kinase [K05099; EC 2.7.10.1]
- GADD45B (4616): growth arrest and DNA damage inducible beta [K04402]
- NRAS (4893): NRAS proto-oncogene, GTPase [K07828]
- POLK (51426): DNA polymerase kappa [K03511; EC 2.7.7.7]
- PDPK1 (5170): 3-phosphoinositide dependent protein kinase 1 [K06276; EC 2.7.11.1]
- PIK3CA (5290): phosphatidylinositol-4,5-bisphosphate 3-kinase catalytic subunit alpha [K00922; EC 2.7.1.153]
- PIK3CB (5291): phosphatidylinositol-4,5-bisphosphate 3-kinase catalytic subunit beta [K00922; EC 2.7.1.153]
- PIK3CD (5293): phosphatidylinositol-4,5-bisphosphate 3-kinase catalytic subunit delta [K00922; EC 2.7.1.153]
- PIK3R1 (5295): phosphoinositide-3-kinase regulatory subunit 1 [K02649]
- PIK3R2 (5296): phosphoinositide-3-kinase regulatory subunit 2 [K02649]
- PLCG1 (5335): phospholipase C gamma 1 [K01116; EC 3.1.4.11]
- PLCG2 (5336): phospholipase C gamma 2 [K05859; EC 3.1.4.11]
- PRKCA (5578): protein kinase C alpha [K02677; EC 2.7.11.13]
- PRKCB (5579): protein kinase C beta [K02677, K19662; EC 2.7.11.13, 2.7.11.13]
- PRKCG (5582): protein kinase C gamma [K02677, K19663; EC 2.7.11.13, 2.7.11.13]
- MAPK1 (5594): mitogen-activated protein kinase 1 [K04371; EC 2.7.11.24]
- MAPK3 (5595): mitogen-activated protein kinase 3 [K04371; EC 2.7.11.24]
- MAP2K1 (5604): mitogen-activated protein kinase kinase 1 [K04368; EC 2.7.12.2]
- MAP2K2 (5605): mitogen-activated protein kinase kinase 2 [K04369; EC 2.7.12.2]
- BAD (572): BCL2 associated agonist of cell death [K02158]
- BAK1 (578): BCL2 antagonist/killer 1 [K14021]
- BAX (581): BCL2 associated X, apoptosis regulator [K02159]
- RAF1 (5894): Raf-1 proto-oncogene, serine/threonine kinase [K04366; EC 2.7.11.1]
- RARB (5915): retinoic acid receptor beta [K08528]
- RB1 (5925): RB transcriptional corepressor 1 [K06618]
- CCND1 (595): cyclin D1 [K04503]
- RET (5979): ret proto-oncogene [K05126; EC 2.7.10.1]
- RXRA (6256): retinoid X receptor alpha [K08524]
- RXRB (6257): retinoid X receptor beta [K08525]
- RXRG (6258): retinoid X receptor gamma [K08526]
- SOS1 (6654): SOS Ras/Rac guanine nucleotide exchange factor 1 [K03099]
- SOS2 (6655): SOS Ras/Rho guanine nucleotide exchange factor 2 [K03099]
- BRAF (673): B-Raf proto-oncogene, serine/threonine kinase [K04365; EC 2.7.11.1]
- STAT3 (6774): signal transducer and activator of transcription 3 [K04692]
- STAT5A (6776): signal transducer and activator of transcription 5A [K11223]
- STAT5B (6777): signal transducer and activator of transcription 5B [K11224]
- STK4 (6789): serine/threonine kinase 4 [K04411]
- TGFA (7039): transforming growth factor alpha [K08774]
- TP53 (7157): tumor protein p53 [K04451]
- RASSF5 (83593): Ras association domain family member 5 [K08015]
- CASP9 (842): caspase 9 [K04399; EC 3.4.22.62]
- PIK3R3 (8503): phosphoinositide-3-kinase regulatory subunit 3 [K02649]

Compounds on the reference map, across all species:
Calcium cation; Diacylglycerol; Retinoate; D-myo-Inositol 1,4,5-trisphosphate; Phosphatidylinositol-3,4,5-trisphosphate; 9-cis-Retinoic acid

The pathway described above: Non-small cell lung cancer - Homo sapiens (human)
KEGG pathway hsa05223
Class: Human Diseases > Cancer: specific types

Lung cancer is a leading cause of cancer death among men and women in industrialized countries. Non-small-cell lung cancer (NSCLC) accounts for approximately 85% of lung cancer and represents a heterogeneous group of cancers, consisting mainly of squamous cell (SCC), adeno (AC) and large-cell carcinoma. Molecular mechanisms altered in NSCLC include activation of oncogenes, such as K-RAS, EGFR and EML4-ALK, and inactivation of tumorsuppressor genes, such as p53, p16INK4a, RAR-beta, and RASSF1. Point mutations within the K-RAS gene inactivate GTPase activity and the p21-RAS protein continuously transmits growth signals to the nucleus. Mutations or overexpression of EGFR leads to a proliferative advantage. EML4-ALK fusion leads to constitutive ALK activation, which causes cell proliferation, invasion, and inhibition of apoptosis. Inactivating mutation of p53 can lead to more rapid proliferation and reduced apoptosis. The protein encoded by the p16INK4a inhibits formation of CDK-cyclin-D complexes by competitive binding of CDK4 and CDK6. Loss of p16INK4a expression is a common feature of NSCLC. RAR-beta is a nuclear receptor that bears vitamin-A-dependent transcriptional activity. RASSF1A is able to form heterodimers with Nore-1, an RAS effector.Therefore loss of RASSF1A might shift the balance of RAS activity towards a growth-promoting effect.

Network elements:
- EML4-ALK fusion kinase to RAS-ERK signaling pathway (N00007): EML4-ALK -> RAS -> RAF -> MEK -> ERK -> CCND1
- RET fusion kinase to RAS-ERK signaling pathway (N00008): RET* -> RAS -> RAF -> MEK -> ERK
- Mutation-activated KRAS/NRAS to ERK signaling pathway (N00012): (KRAS*,NRAS*) -> RAF -> MEK -> ERK -> CCND1
- Mutation-activated EGFR to RAS-ERK signaling pathway (N00014): EGFR* -> GRB2 -> SOS -> RAS -> RAF -> MEK -> ERK -> CCND1
- ERBB2-overexpression to RAS-ERK signaling pathway (N00022): EGF -> (ERBB2*+EGFR) -> GRB2 -> SOS -> RAS -> RAF -> MEK -> ERK
- Mutation-activated EGFR to PLCG-ERK signaling pathway (N00024): EGFR* -> PLCG -> IP3 -> (Ca2+,DAG) -> PKC -> RAF -> MEK -> ERK -> CCND1
- EML4-ALK fusion kinase to PLCG-ERK signaling pathway (N00025): EML4-ALK -> PLCG -> IP3 -> (Ca2+,DAG) -> PKC -> RAF -> MEK -> ERK -> CCND1
- Mutation-activated KRAS/NRAS to PI3K signaling pathway (N00032): (KRAS*,NRAS*) -> PI3K -> PIP3 -> AKT -| BAD
- Mutation-activated EGFR to PI3K signaling pathway (N00036): EGFR* -> PI3K -> PIP3 -> AKT -| BAD
- EGFR-overexpression to RAS-ERK signaling pathway (N00041): EGFR* -> GRB2 -> SOS -> RAS -> RAF -> MEK -> ERK
- EML4-ALK fusion kinase to PI3K signaling pathway (N00047): EML4-ALK -> PI3K -> PIP3 -> AKT -| BAD
- Mutation-inactivated p16(INK4a) to p16-cell cycle G1/S (N00070): CDKN2A* // (CCND+CDK4/6) -> RB1 // E2F
- Loss of RASSF1 to RAS-RASSF1 signaling pathway (N00097): RAS // (RASSF1*+RASSF5) // STK4
- EML4-ALK fusion kinase to Jak-STAT signaling pathway (N00105): EML4-ALK -> JAK3 -> STAT3,STAT5
- Mutation-inactivated TP53 to transcription (N00115): TP53* // (CDKN1A,GADD45,BAX,BAK1,DDB2,POLK)
- Mutation-activated MET to RAS-ERK signaling pathway (N01062): MET* -> GRB2 -> SOS -> RAS -> RAF -> MEK -> ERK
- Mutation-activated MET to PI3K signaling pathway (N01063): MET* -> GAB1 -> PI3K -> PIP3 -> AKT -> MTOR

Diseases:
- Non-small cell lung cancer (H00014)

Drugs:
- Gefitinib (JP18/USAN/INN); Erlotinib hydrochloride (JAN/USAN); Erlotinib (INN); Crizotinib (JAN/USAN/INN); Afatinib dimaleate (USAN); Necitumumab (USAN/INN); Trametinib dimethyl sulfoxide (JAN/USAN); Alectinib hydrochloride (JAN); Dacomitinib (USAN); Alectinib (USAN/INN); Ceritinib (JAN/USAN/INN); Osimertinib mesylate (USAN); Brigatinib (JAN/USAN); Capmatinib hydrochloride (USAN); Lorlatinib (JAN/USAN/INN); Tepotinib hydrochloride (USAN); Ensartinib hydrochloride (USAN); Pralsetinib (USAN/INN); Selpercatinib (JAN/USAN/INN); Amivantamab (USAN/INN); Mobocertinib succinate (JAN); Zenocutuzumab (USAN/INN); Sotorasib (JAN/USAN); Gumarontinib hydrate (JAN); Zongertinib (JAN/USAN/INN); Neladalkib (USAN/INN)

Related pathways:
- MAPK signaling pathway; ErbB signaling pathway; Ras signaling pathway; Calcium signaling pathway; Cell cycle; p53 signaling pathway; PI3K-Akt signaling pathway

References:
- Osada H and Takahashi T. Genetic alterations of multiple tumor suppressors and oncogenes in the carcinogenesis and progression of lung cancer. Oncogene 21:7421-34 (2002) doi:10.1038/sj.onc.1205802
- Yokota J et al. Genetic alterations responsible for metastatic phenotypes of lung cancer cells. Clin Exp Metastasis 20:189-93 (2003) doi:10.1023/a:1022978932215
- Aviel-Ronen S et al. K-ras mutations in non-small-cell lung carcinoma: a review. Clin Lung Cancer 8:30-8 (2006) doi:10.3816/CLC.2006.n.030
- Pfeifer GP and Dammann R. Methylation of the tumor suppressor gene RASSF1A in human tumors. Biochemistry (Mosc) 70:576-83 (2005) doi:10.1007/s10541-005-0151-y
- Altucci L and Gronemeyer H. The promise of retinoids to fight against cancer. Nat Rev Cancer 1:181-93 (2001) doi:10.1038/35106036
- Virmani AK et al. Promoter methylation and silencing of the retinoic acid receptor-beta gene in lung carcinomas. J Natl Cancer Inst 92:1303-7 (2000) doi:10.1093/jnci/92.16.1303
- Hirsch FR et al. Epidermal growth factor family of receptors in preneoplasia and lung cancer: perspectives for targeted therapies. Lung Cancer 41 Suppl 1:S29-42 (2003) doi:10.1016/S0169-5002(03)00137-5
- Panani AD and Roussos C. Cytogenetic and molecular aspects of lung cancer. Cancer Lett 239:1-9 (2006) doi:10.1016/j.canlet.2005.06.030
- Mitsuuchi Y and Testa JR. Cytogenetics and molecular genetics of lung cancer. Am J Med Genet 115:183-8 (2002) doi:10.1002/ajmg.10692
- Breuer RH et al. Molecular pathology of non-small-cell lung cancer. Respiration 72:313-30 (2005) doi:10.1159/000085376
- Piyathilake CJ et al. Differential expression of growth factors in squamous cell carcinoma and precancerous lesions of the lung. Clin Cancer Res 8:734-44 (2002)
- Awaya H et al. Gene amplification and protein expression of EGFR and HER2 by chromogenic in situ hybridisation and immunohistochemistry in atypical adenomatous hyperplasia and adenocarcinoma of the lung. J Clin Pathol 58:1076-80 (2005) doi:10.1136/jcp.2004.025585
- Soda M et al. Identification of the transforming EML4-ALK fusion gene in non-small-cell lung cancer. Nature 448:561-6 (2007) doi:10.1038/nature05945
- Choi YL et al. Identification of novel isoforms of the EML4-ALK transforming gene in non-small cell lung cancer. Cancer Res 68:4971-6 (2008) doi:10.1158/0008-5472.CAN-07-6158
- Janne PA et al. Factors underlying sensitivity of cancers to small-molecule kinase inhibitors. Nat Rev Drug Discov 8:709-23 (2009) doi:10.1038/nrd2871
- Roskoski R Jr. Anaplastic lymphoma kinase (ALK): structure, oncogenic activation, and pharmacological inhibition. Pharmacol Res 68:68-94 (2013) doi:10.1016/j.phrs.2012.11.007
- Reungwetwattana T et al. Oncogenic pathways, molecularly targeted therapies, and highlighted clinical trials in non-small-cell lung cancer (NSCLC). Clin Lung Cancer 13:252-66 (2012) doi:10.1016/j.cllc.2011.09.004
- Popat S et al. ALK translocation is associated with ALK immunoreactivity and extensive signet-ring morphology in primary lung adenocarcinoma. Lung Cancer 75:300-5 (2012) doi:10.1016/j.lungcan.2011.07.017
- Yoshida A et al. Comprehensive histologic analysis of ALK-rearranged lung carcinomas. Am J Surg Pathol 35:1226-34 (2011) doi:10.1097/PAS.0b013e3182233e06
- Shaozhang Z et al. Detection of EML4-ALK fusion genes in non-small cell lung cancer patients with clinical features associated with EGFR mutations. Genes Chromosomes Cancer 51:925-32 (2012) doi:10.1002/gcc.21976
- Toyooka S et al. Molecular oncology of lung cancer. Gen Thorac Cardiovasc Surg 59:527-37 (2011) doi:10.1007/s11748-010-0743-3
- Koudelakova V et al. Non-small cell lung cancer--genetic predictors. Biomed Pap Med Fac Univ Palacky Olomouc Czech Repub 157:125-36 (2013) doi:10.5507/bp.2013.034
- Takeuchi K. Discovery Stories of RET Fusions in Lung Cancer: A Mini-Review. Front Physiol 10:216 (2019) doi:10.3389/fphys.2019.00216
- Ferrara R et al. Clinical and Translational Implications of RET Rearrangements in Non-Small Cell Lung Cancer. J Thorac Oncol 13:27-45 (2018) doi:10.1016/j.jtho.2017.10.021
- Santoro M et al. RET Gene Fusions in Malignancies of the Thyroid and Other Tissues. Genes (Basel) 11:424 (2020) doi:10.3390/genes11040424
